Ortholog: primosomal replication protein N''
KEGG ortholog K04067
Symbol: priC

Pathways:
Homologous recombination (map03440)

Functional classification:
KEGG Orthology (KO) > Brite Hierarchies > Protein families: genetic information processing > DNA repair and recombination proteins
DNA repair and recombination proteins > Prokaryotic type > DSBR (double strand breaks repair) > HR (homologous recombination) > RecBC pathway proteins

Genes in model organisms:
Escherichia coli K-12 MG1655: priC

Cross-references:
COG: COG3923

References:
Gabbai CB and Marians KJ. Recruitment to stalled replication forks of the PriA DNA helicase and replisome-loading activities is essential for survival. DNA Repair (Amst) 9:202-9 (2010) doi:10.1016/j.dnarep.2009.12.009
Zavitz KH et al. The priB and priC replication proteins of Escherichia coli. Genes, DNA sequence, overexpression, and purification. J Biol Chem 266:13988-95 (1991) PMID:1856227
